Leucine biosynthesis in Acetobacter fabarum
Subsystem of Ankrah2021 - Genome scale metabolic model of Drosophila gut microbe Acetobacter fabarum (BioModels MODEL2002040002), a genome-scale metabolic model of Acetobacter fabarum. It holds 6 reactions and 6 genes.

1. 2-isopropylmalate synthase, EC 2.3.3.13
   3-Methyl-2-oxobutanoate + Acetyl-CoA + H2O => 3-Carboxy-3-hydroxy-4-methylpentanoate + Coenzyme A + H+  (cytoplasm)
   Genes: HK20_07505

2. 2-isopropylmalate hydratase, EC 4.2.1.33
   3-Carboxy-3-hydroxy-4-methylpentanoate <=> 2-Isopropylmaleate + H2O  (cytoplasm)
   Genes: HK20_11610 and HK20_11605

3. 3-isopropylmalate dehydratase, EC 4.2.1.33
   2-Isopropylmaleate + H2O <=> 3-Carboxy-2-hydroxy-4-methylpentanoate  (cytoplasm)
   Genes: HK20_11610 and HK20_11605

4. 3-isopropylmalate dehydrogenase, EC 1.1.1.85
   3-Carboxy-2-hydroxy-4-methylpentanoate + Nicotinamide adenine dinucleotide => 3-Carboxy-4-methyl-2-oxopentanoate + H+ + Nicotinamide adenine dinucleotide - reduced  (cytoplasm)
   Genes: HK20_06600 or HK20_11600

5. 2-Oxo-4-methyl-3-carboxypentanoate decarboxylation, EC 1.1.1.85
   3-Carboxy-4-methyl-2-oxopentanoate + H+ => 4-Methyl-2-oxopentanoate + CO2  (cytoplasm)
   Genes: HK20_06600 or HK20_11600

6. Leucine transaminase, EC 2.6.1.42
   4-Methyl-2-oxopentanoate + L-Glutamate <=> 2-Oxoglutarate + L-Leucine  (cytoplasm)
   Genes: HK20_05015